Automatic matches of the figure's words to Homo sapiens gene names (unchecked): PDGFA, TRIP13, THRSP, NDUFA13, NDRG2

Caption: The TH/TR axis inhibits nodule regression and decreases the expressions of miR-27a, miR-181a, and miR-204a. BC200 is inhibited by T3/TR and downregulates the expressions of CDK2, cyclin E1, and cyclin E2 and upregulates P21, thereby repressing cell growth. The downregulation of TUG1 by the TH/TR axis causes AFP mRNA, cyclin E, and H3K27me3 silence and cell growth inhibition. When TRIP is activated by FOXC1, migration, invasion, and proliferation are strongly promoted. TRIP6 induces the AKT signaling pathway, thereby preventing FOXO3a overexpression-induced cyclin D1 interference, p21 and p27 activation, and HCC cell proliferation arrest. The downregulation of PTTG1 is silenced by Sp2, which is negatively mediated by T3/TR. The activation of V-erbA leads to the depletion of Ndrg2, thus exacerbating tumor invasion and metastasis. Lcn2 can activate the Met/FAK pathway in a TH/TR axis-dependent manner, thus enhancing cell migration and invasion. T3/TR/MEK/ERK/NUPR1/PDGFA cascade may play a vital role in hepatocarcinogenesis. T3/TR upregulates NUPR1 via binding to the NUPR1 promoter regions, therefore promoting vascular invasion. THRSP prevents silence of the ERK/ZEB1 signaling pathway and inhibits the process of epithelial-to-mesenchymal transition. DKK 4 antagonizes the Wnt signal pathway and inhibits tumor metastasis, which depends upon the activation of the T3/TR axis.
Paper: Targeting Thyroid Hormone/Thyroid Hormone Receptor Axis: An Attractive Therapy Strategy in Liver Diseases. Qianyu Tang, et al. Front Pharmacol. 2022;13:871100. PMC9201453, F3
Pathway figure: Targeting Thyroid Hormone/Thyroid Hormone Receptor Axis: An Attractive Therapy Strategy in Liver Diseases
